3,5-dimethoxytoluene biosynthesis (MetaCyc pathway; reactions matched in BKMS-react)

1. S-adenosyl-L-methionine + orcinol = H+ + 3-methoxy-5-hydroxytoluene + S-adenosyl-L-homocysteine
   enzyme: catechol O-methyltransferase (EC 2.1.1.6) [Homo sapiens COMT, TOMT; Mus musculus Comt, Tomt]
   note: natural substrates
   ids: MetaCyc RXN-9017
2. S-adenosyl-L-methionine + 3-methoxy-5-hydroxytoluene = H+ + 3,5-dimethoxytoluene + S-adenosyl-L-homocysteine
   enzyme:  (EC 2.1.1)
   note: natural substrates
   ids: MetaCyc RXN-9018
Gene names in square brackets are Swiss-Prot proteins with that EC number.